A KEGG ortholog group

[Pathways]
  Nucleocytoplasmic transport (map03013)
  Amyotrophic lateral sclerosis (map05014)

[Diseases]
  Acute myeloid leukemia (H00003)
  Infection-induced acute encephalopathy (H02536)

[Functional classification]
  KEGG Orthology (KO) > Brite Hierarchies > Protein families: genetic information processing > Messenger RNA biogenesis
  Messenger RNA biogenesis > Eukaryotic type > mRNA surveillance and transport factors > Transport factors > Nuclear pore complex

Name of this ortholog: nuclear pore complex protein Nup214
KEGG ortholog K14317
Symbol: NUP214, CAN

[Genes in model organisms]
  Homo sapiens (human): NUP214
  Mus musculus (house mouse): Nup214
  Drosophila melanogaster (fruit fly): Nup214
  Caenorhabditis elegans (nematode): npp-14
  Arabidopsis thaliana (thale cress): LNO1
  Rattus norvegicus (rat): Nup214
  Danio rerio (zebrafish): nup214
  Oryza sativa japonica (Japanese rice): 4344328

[Cross-references]
  GO: 0005487 0017056
  TC: 1.I.1.1

[References]
  Bernad R et al. Nup214-Nup88 nucleoporin subcomplex is required for CRM1-mediated 60 S preribosomal nuclear export. J Biol Chem 281:19378-86 (2006) doi:10.1074/jbc.M512585200
  von Lindern M et al. The translocation (6;9), associated with a specific subtype of acute myeloid leukemia, results in the fusion of two genes, dek and can, and the expression of  a chimeric, leukemia-specific dek-can mRNA. Mol Cell Biol 12:1687-97 (1992) PMID:1549122
